MNXR103804: Delta14-Sterol Reductase

Reaction: H(+) + 4,4-dimethyl-8,14-cholestadien-3beta-ol + NADPH = 4,4-dimethyl-5alpha-cholest-8-en-3beta-ol + NADP(+)
Mass and charge balanced.
Compounds:
- H(+) (MNXM1; mnx:PROTON), H, charge 1, SMILES [H+]
- 4,4-dimethyl-8,14-cholestadien-3beta-ol (MNXM731211; chebi:78904), C29H48O, charge 0, SMILES CC(C)CCC[C@@H](C)[C@H]1CC=C2C3=C(CC[C@@]21C)[C@@]1(C)CC[C@H](O)C(C)(C)[C@@H]1CC3
- NADPH (MNXM738702; chebi:57783), C21H26N7O17P3, charge -4, SMILES NC(=O)C1=CN([C@@H]2O[C@H](COP(=O)([O-])OP(=O)([O-])OC[C@H]3O[C@@H](N4C=NC5=C4N=CN=C5N)[C@H](OP(=O)([O-])[O-])[C@@H]3O)[C@@H](O)[C@H]2O)C=CC1
- 4,4-dimethyl-5alpha-cholest-8-en-3beta-ol (MNXM5534; chebi:87044), C29H50O, charge 0, SMILES CC(C)CCC[C@@H](C)[C@H]1CC[C@H]2C3=C(CC[C@]12C)[C@@]1(C)CC[C@H](O)C(C)(C)[C@@H]1CC3
- NADP(+) (MNXM5; chebi:58349), C21H25N7O17P3, charge -3, SMILES NC(=O)C1=CC=C[N+]([C@@H]2O[C@H](COP(=O)([O-])OP(=O)([O-])OC[C@H]3O[C@@H](N4C=NC5=C4N=CN=C5N)[C@H](OP(=O)([O-])[O-])[C@@H]3O)[C@@H](O)[C@H]2O)=C1
EC numbers: 1.3.1.70 (Delta(14)-sterol reductase)

The same reaction in each source database:
- BiGG HMR_1540 (Delta14-Sterol Reductase): Nicotinamide adenine dinucleotide phosphate + 4,4-dimethylcholesta-8(9)-en-3beta-ol = H+ + Nicotinamide adenine dinucleotide phosphate - reduced + 4,4-Dimethyl-5Alpha-Cholesta-8,14-Dien-3Beta-Ol
- BiGG RE3134C (Delta14-Sterol Reductase): Nicotinamide adenine dinucleotide phosphate + 4,4-dimethylcholesta-8(9)-en-3beta-ol = H+ + Nicotinamide adenine dinucleotide phosphate - reduced + 4,4-dimethylcholesta-8(9),14-dien-3beta-ol
- BiGG RE3134R (RE3134): Nicotinamide adenine dinucleotide phosphate + 4,4-dimethylcholesta-8(9)-en-3beta-ol = H+ + Nicotinamide adenine dinucleotide phosphate - reduced + 4,4-dimethylcholesta-8(9),14-dien-3beta-ol
- MetaCyc RXN66-14: 4,4-dimethyl-5alpha-cholesta-8-en-3beta-ol + NADP+ <= H+ + 4,4-dimethyl-5-alpha-cholesta-8,14-dien-3-beta-ol + NADPH
- Rhea 46812: 4,4-dimethyl-8,14-cholestadien-3beta-ol + NADPH + H(+) = 4,4-dimethyl-5alpha-cholest-8-en-3beta-ol + NADP(+)
- ModelSEED rxn26788 (RXN66-14.c): NADPH + H+ + 4,4-dimethyl-5-alpha-cholesta-8,14-dien-3-beta-ol = NADP + 4,4-Dimethyl-5alpha-cholesta-8-en-3beta-ol
- ModelSEED rxn26789 (RXN66-14.n): NADPH + H+ + 4,4-dimethyl-5-alpha-cholesta-8,14-dien-3-beta-ol = NADP + 4,4-Dimethyl-5alpha-cholesta-8-en-3beta-ol
- VMH RE3134C: h + Nicotinamide adenine dinucleotide phosphate - reduced + 4,4-dimethylcholesta-8(9),14-dien-3beta-ol => Nicotinamide adenine dinucleotide phosphate + 4,4-dimethylcholesta-8(9)-en-3beta-ol
- VMH RE3134R: h + Nicotinamide adenine dinucleotide phosphate - reduced + 4,4-dimethylcholesta-8(9),14-dien-3beta-ol => Nicotinamide adenine dinucleotide phosphate + 4,4-dimethylcholesta-8(9)-en-3beta-ol
